CD47: pathway-derived functional interactions
Reactome functional interaction network. Organism: Homo sapiens.

- CD47 is acted on by [catalysis] SRC.
- CD47 is functionally linked, without direction, to [same complex, shared input] COL4A1, COL4A3, COL4A4, COL4A5, COL4A6, COMP, FYB1, GRB2, ITGA2B, ITGAV, ITGB3, PTK2B, PTPN11, PTPN6, SIRPA, SIRPG, SKAP2, THBS1.